Complex: RIL-TRIP6-PTP-BL complex
Species: Homo sapiens
Database: CORUM
Description: PTP-BL, RIL and TRIP6 may function as components of multi-protein complexes at actin-based sub-cellular structures. (PMID: 10826496)
Synonyms: PDLIM4-TRIP6-PTPN13 complex
Functions: regulation of actin cytoskeleton organization
Purification: fluorescence technology
Reference: PMID 10826496

Subunits (3):
- TRIP6 (thyroid hormone receptor interactor 6): Thyroid receptor-interacting protein 6
- PDLIM4 (PDZ and LIM domain 4): PDZ and LIM domain protein 4
- PTPN13 (protein tyrosine phosphatase non-receptor type 13): Tyrosine-protein phosphatase non-receptor type 13
